Pathway: pyridoxal 5'-phosphate biosynthesis
Organism: Staphylococcus epidermidis (strain ATCC 35984 / DSM 28319 / BCRC 17069 / CCUG 31568 / BM 3577 / RP62A)

Class: Cofactor biosynthesis

Member: Pyridoxal 5'-phosphate synthase subunit PdxS, gene pdxS (SERP0158), UniProt Q5HRN5, EC 4.3.3.6
  aldehydo-D-ribose 5-phosphate + D-glyceraldehyde 3-phosphate + L-glutamine = pyridoxal 5'-phosphate + L-glutamate + phosphate + 3 H2O + H(+) [RHEA:31507]
  Evidence for the pathway: by sequence model
Member: Pyridoxal 5'-phosphate synthase subunit PdxT, gene pdxT (SERP0159), UniProt Q5HRN4, EC 4.3.3.6, 3.5.1.2
  aldehydo-D-ribose 5-phosphate + D-glyceraldehyde 3-phosphate + L-glutamine = pyridoxal 5'-phosphate + L-glutamate + phosphate + 3 H2O + H(+) [RHEA:31507]
  L-glutamine + H2O = L-glutamate + NH4(+) [RHEA:15889]
  Evidence for the pathway: by sequence model
